# (+)-germacrene D synthase
KEGG ortholog K22057
EC: 4.2.3.77

[Functional classification]
* KEGG Orthology (KO) > Not Included in Pathway or Brite > Unclassified: metabolism > Enzymes with EC numbers
* Enzymes > 4. Lyases > 4.2  Carbon-oxygen lyases > 4.2.3  Acting on phosphates > 4.2.3.77  (+)-germacrene D synthase

[References]
* Picaud S et al. Cloning, expression, purification and characterization of recombinant (+)-germacrene D synthase from Zingiber officinale. Arch Biochem Biophys 452:17-28 (2006) doi:10.1016/j.abb.2006.06.007
